hexyl butanoate (cpd41548) in ModelSEED biochemistry

formula C10H20O2, charge 0; SMILES CCCCCCOC(=O)CCC; InChIKey XAPCMTMQBXLDBB-UHFFFAOYSA-N

Synonyms: hexyl butyrate

MetaCyc CPD-22638; ChEBI 87559

Formed in:
- Butyryl-CoA + hexanol <=> CoA + hexyl butanoate (rxn55864)
- NADPH + O2 + H+ + decan-4-one => H2O + NADP + hexyl butanoate (rxn59566)